Organism: Homo sapiens
General function: Involved in acyl-CoA binding
Domains: ACBP (PF00887)

Associated metabolites
Palmityl-CoA; Heptadecanoyl CoA; Stearoyl-CoA; Eicosanoyl-CoA; Acetyl-CoA; Propionyl-CoA; Butyryl-CoA; Pentanoyl-CoA; Heptanoyl-CoA; Octanoyl-CoA; Nonanoyl-CoA; Decanoyl-CoA (n-C10:0CoA); Undecanoyl-CoA; Lauroyl-CoA; Tetracosanoyl-CoA; Crotonoyl-CoA; Glutaconyl-CoA; trans-2-Hexenoyl-CoA; (2E)-Octenoyl-CoA; (2E)-Decenoyl-CoA; (2E)-Tetradecenoyl-CoA; 3Z-dodecenoyl-CoA; (2E)-Dodecenoyl-CoA; Isobutyryl-CoA; 2-Methylhexanoyl-CoA; Isovaleryl-CoA; Pristanoyl-CoA; 2-Methylbutyryl-CoA; Acrylyl-CoA; (2E)-Hexadecenoyl-CoA; trans-Octadec-2-enoyl-CoA; Hexanoyl-CoA

Gene Ontology
Function: lipid binding; fatty acid binding; acyl-coa binding; binding

Protein: Benzodiazepine receptor ligand (gene BRL, UniProt Q71U42, HMDBP11379)